# human (part 2 of 2)
Organism: Homo sapiens
Source: PanglaoDB, flag

Members (4318):
- LHX9, LIF, LIFR, LILRA4, LILRA5, LILRB1, LILRB2, LILRB4, LIMA1, LIME1, LIN7A, LINC00926, LINGO1, LINGO2, LIPC, LIPF, LIPG, LIX1, LMAN2L, LMCD1, LMNA, LMNB1, LMO2, LMO3, LMO7, LMOD1, LMX1A, LMX1B, LNPK, LOX, LOXL2, LOXL4, LPCAT1, LPCAT2, LPGAT1, LPIN1, LRATD1, LRG1, LRIG1, LRP1, LRP2, LRP4, LRP5, LRP8, LRRC18, LRRC23, LRRC26, LRRC32, LRRC45, LRRC46
- LRRC49, LRRC57, LRRC66, LRRIQ1, LRRK1, LRRN4, LRRTM1, LRTM1, LSAMP, LSR, LST1, LTA, LTA4H, LTB, LTB4R, LTBR, LTC4S, LTF, LUC7L2, LUM, LUZP2, LY6D, LY6E, LY75, LY86, LYL1, LYN, LYNX1, LYPD1, LYPD8, LYST, LYVE1, LYZ, LZTFL1, MAB21L2, MACROD1, MACROH2A1, MADCAM1, MAEL, MAF, MAFA, MAFB, MAFF, MAFG, MAG, MAGEA4, MAGED1, MAGEE1, MAGI2, MALL
- MAN1A1, MANEA, MANF, MAOA, MAOB, MAP2, MAP2K4, MAP3K2, MAP3K20, MAP3K7CL, MAP3K8, MAP6, MAP7D2, MAP9, MAPK1, MAPK14, MAPK15, MAPK7, MAPK8, MAPK8IP2, MAPKAP1, MAPT, MARCHF1, MARCHF11, MARCKSL1, MARCO, MARK2, MARVELD1, MASP2, MAST1, MATK, MATN1, MATN2, MATN3, MATN4, MB, MBD2, MBL2, MBNL3, MBOAT1, MBP, MC1R, MC2R, MC4R, MCAM, MCC, MCEMP1, MCOLN3, MCTP2, MDFI
- MDK, MDN1, ME1, ME2, MECOM, MECP2, MEDAG, MEF2A, MEF2B, MEF2C, MEF2D, MEFV, MEG3, MEIG1, MEIS1, MEIS2, MEN1, MEOX1, MEOX2, MEP1A, MERTK, MESP1, MEST, MET, METRN, METRNL, METTL5, MEX3B, MFAP2, MFAP5, MFGE8, MFN2, MFNG, MFSD2A, MFSD2B, MFSD6, MGAT5, MGLL, MGMT, MGP, MGST1, MGST2, MIA, MIAT, MIB1, MICAL2, MICAL3, MIER3, MILR1, MIOX
- MIR22HG, MITF, MKI67, MLANA, MLF1, MLH3, MLN, MLPH, MME, MMP1, MMP11, MMP12, MMP13, MMP14, MMP2, MMP28, MMP3, MMP7, MMP8, MMP9, MMRN1, MMRN2, MNDA, MNX1, MOG, MOGAT2, MORN5, MOV10L1, MPIG6B, MPL, MPO, MPP1, MPTX1, MPZ, MPZL1, MRC1, MRC2, MRGPRX1, MRGPRX2, MRO, MROH7, MRPL14, MRPS18C, MRPS35, MRTFB, MS4A1, MS4A2, MS4A3, MS4A4A, MS4A5
- MS4A6A, MS4A7, MS4A8, MSH2, MSH5, MSI1, MSLN, MSMO1, MSR1, MSRB3, MSTN, MSX1, MT1E, MT1L, MT1X, MT2A, MTF1, MTTP, MTUS2, MUC1, MUC13, MUC16, MUC2, MUC20, MUC4, MUC5AC, MUC5B, MUCL1, MUSK, MUSTN1, MX1, MXRA8, MYADM, MYB, MYBPC1, MYBPC3, MYC, MYCBP, MYCN, MYCT1, MYD88, MYF5, MYF6, MYH1, MYH11, MYH14, MYH4, MYH6, MYH7, MYH7B
- MYH8, MYL1, MYL11, MYL2, MYL3, MYL4, MYL7, MYL9, MYLIP, MYLK, MYLK4, MYO16, MYO1A, MYO1B, MYO1C, MYO1D, MYO1E, MYO1F, MYO1G, MYO5A, MYOC, MYOD1, MYOG, MYOM1, MYOM2, MYOZ1, MYOZ2, MYRF, MZB1, Mgu, NAAA, NABP1, NACC1, NANOG, NANOS1, NAP1L1, NAPG, NAPSA, NARF, NAT1, NAT14, NBEA, NBR1, NCALD, NCAM1, NCAN, NCEH1, NCF1, NCOA2, NCOA4
- NCOA5, NCOR2, NCR1, NCR3, NCS1, NDN, NDNF, NDRG1, NDST2, NDUFA4L2, NEB, NEBL, NECAB2, NECAB3, NEDD9, NEFH, NEFM, NEGR1, NEK6, NELL1, NEO1, NES, NEU4, NEUROD1, NEUROD4, NEUROD6, NEUROG1, NEUROG2, NEUROG3, NEXN, NF1, NF2, NFAT5, NFATC1, NFATC2, NFATC3, NFE2, NFE2L3, NFIB, NFIC, NFIL3, NFKB1, NFKB2, NFKBIZ, NGF, NGFR, NGRN, NHERF2, NHLH1, NHLH2
- NIBAN2, NIBAN3, NICN1, NID1, NID2, NINJ2, NIPAL4, NKAIN3, NKAIN4, NKD1, NKD2, NKG7, NKTR, NKX2-1, NKX2-2, NKX2-3, NKX2-5, NKX3-1, NKX6-1, NKX6-2, NLK, NLRP3, NLRP6, NMB, NMBR, NME4, NME9, NMT1, NMU, NNAT, NNMT, NNT, NOCT, NOD1, NOD2, NOG, NOS1, NOS2, NOS3, NOSTRIN, NOTCH1, NOTCH2, NOTCH3, NOTCH4, NOX4, NOX5, NPC1, NPC1L1, NPFF, NPHS1
- NPHS2, NPIPB15, NPL, NPNT, NPPA, NPPB, NPPC, NPR1, NPR3, NPSR1, NPTX2, NPTXR, NPY, NPY1R, NQO1, NR1D1, NR1H2, NR1H3, NR1H4, NR1I3, NR2E3, NR3C1, NR3C2, NR4A1, NR4A2, NR4A3, NR5A2, NR6A1, NREP, NRG1, NRG4, NRGN, NRIP3, NRL, NRN1, NRP1, NRP2, NRSN2, NRXN3, NSMCE3, NT5E, NTN1, NTNG1, NTRK1, NTRK3, NTS, NTSR2, NUCB2, NUDT2, NUSAP1
- NWD2, NXF3, NXN, NXNL2, NXPH1, NXPH4, OAF, OAS1, OAS3, OBSCN, OCIAD1, OCLN, ODF1, ODF2, OGDH, OGFOD1, OGN, OGT, OIT3, OLFM4, OLFML1, OLFML2A, OLFML2B, OLFML3, OLIG1, OLIG2, OLIG3, OLR1, OMG, OMP, ONECUT1, ONECUT2, OPALIN, OPRK1, OPRM1, OPTN, ORM1, ORMDL3, OSBP2, OSBPL5, OSBPL8, OSCAR, OSCP1, OSGIN1, OSM, OSR1, OSR2, OST4, OTC, OTOGL
- OTUB2, OTUD1, OTX1, OTX2, OXGR1, OXR1, OXTR, P2RX4, P2RX5, P2RX7, P2RY1, P2RY10, P2RY12, P2RY13, P2RY14, P2RY6, P3H3, P4HA1, P4HTM, PABPN1, PACRG, PACSIN1, PADI2, PADI4, PAH, PALLD, PALMD, PAMR1, PAN3, PAPSS2, PAQR5, PARD3B, PARD6G, PARM1, PARN, PARP1, PARP12, PARP14, PARVA, PARVB, PAWR, PAX2, PAX3, PAX4, PAX5, PAX6, PAX7, PBK, PBX1, PBX2
- PBX3, PCAT19, PCBD1, PCBP3, PCDH12, PCDH15, PCDH7, PCF11, PCGF2, PCK1, PCLO, PCNA, PCOLCE2, PCP2, PCP4, PCP4L1, PCSK1, PCSK2, PCSK6, PCSK9, PDC, PDCD1, PDCD1LG2, PDCL2, PDE10A, PDE1A, PDE1B, PDE1C, PDE2A, PDE3A, PDE3B, PDE4A, PDE4D, PDE4DIP, PDE5A, PDE6B, PDE6C, PDE6G, PDE8A, PDE9A, PDGFB, PDGFD, PDGFRA, PDGFRB, PDHA1, PDIA5, PDK1, PDK3, PDLIM1, PDLIM3
- PDLIM5, PDP1, PDPN, PDX1, PDZD2, PDZD4, PDZK1, PDZK1IP1, PDZRN3, PECAM1, PEG3, PELI2, PEMT, PENK, PER3, PERP, PEX5L, PF4, PFAS, PFKFB2, PFKFB3, PFN1, PGAM1, PGAM2, PGC, PGK2, PGLYRP1, PGR, PHACTR1, PHEX, PHF1, PHF13, PHF24, PHF7, PHGR1, PHLDA1, PHLDA2, PHOX2B, PI16, PI3, PIANP, PIAS1, PIEZO1, PIEZO2, PIGR, PIGY, PIK3C2A, PIK3CA, PIKFYVE, PILRA
- PIP, PIP4K2A, PIP4K2C, PIR, PIRT, PITX1, PITX2, PITX3, PIWIL1, PIWIL2, PIWIL4, PKD2, PKD2L1, PKHD1, PKHD1L1, PKIB, PKLR, PKN3, PKP1, PKP3, PKP4, PLA2G10, PLA2G1B, PLA2G2A, PLA2G4A, PLA2G7, PLA2R1, PLAAT5, PLAC8, PLAT, PLAU, PLAUR, PLBD1, PLCB2, PLCB4, PLCD4, PLCE1, PLD1, PLD2, PLEC, PLEK, PLEKHA5, PLEKHG5, PLEKHH1, PLEKHH2, PLEKHS1, PLET1, PLG, PLIN1, PLIN2
- PLIN3, PLIN5, PLK3, PLLP, PLN, PLOD2, PLP1, PLP2, PLSCR1, PLTP, PLVAP, PLXDC2, PLXNA1, PLXNB1, PLXNB2, PMCH, PMEL, PMEPA1, PML, PMP22, PMPCB, PNCK, PNISR, PNLIP, PNLIPRP1, PNLIPRP2, PNMT, PNOC, PNPLA2, PNPLA3, PNPO, PODXL, POLD4, POMC, PON3, POPDC2, POSTN, POU1F1, POU2AF1, POU2F2, POU2F3, POU3F1, POU3F4, POU4F1, POU4F2, POU4F3, POU5F1, POU6F2, PPARA, PPARD
- PPARG, PPARGC1A, PPBP, PPDPF, PPIB, PPIC, PPL, PPM1E, PPP1R14A, PPP1R14C, PPP1R14D, PPP1R17, PPP1R1B, PPP1R1C, PPP1R9A, PPP2R5B, PPP3R2, PPY, PPY2P, PQBP1, PRAP1, PRC1, PRDM1, PRDM12, PRDM14, PRDM16, PRDM5, PRDX6, PREX1, PRF1, PRG2, PRG3, PRG4, PRKAA2, PRKAR2B, PRKCA, PRKCB, PRKCD, PRKCG, PRKCH, PRKCQ, PRKCZ, PRKG1, PRKN, PRKX, PRL, PRLR, PRM1, PRM2, PRM3
- PRMT2, PRMT8, PRND, PRNP, PROCR, PROK2, PROKR2, PROM1, PROS1, PROX1, PRPH, PRR15L, PRRG2, PRRG4, PRRX1, PRSS1, PRSS12, PRSS2, PRSS3, PRSS56, PRSS8, PRTN3, PRUNE2, PRX, PRXL2C, PSAP, PSCA, PSD3, PSG2, PSTPIP1, PTAFR, PTCH1, PTCRA, PTF1A, PTGDR2, PTGDS, PTGER2, PTGER3, PTGER4, PTGES, PTGFR, PTGIR, PTGIS, PTGR1, PTGS1, PTGS2, PTH, PTH1R, PTHLH, PTK2
- PTK2B, PTN, PTPN11, PTPN22, PTPN3, PTPN4, PTPRA, PTPRB, PTPRC, PTPRCAP, PTPRE, PTPRJ, PTPRO, PTPRS, PTX3, PUM2, PVALB, PWWP3A, PXDC1, PXK, PXMP2, PXN, PYCARD, PYGM, PYGO2, PYHIN1, PYY, Q8K1T6, QPCT, QSOX1, RAB11FIP2, RAB13, RAB15, RAB20, RAB26, RAB27A, RAB27B, RAB30, RAB38, RAB3A, RAB3B, RAB3D, RAB7B, RAC2, RADIL, RAI14, RALGPS2, RAMP3, RAP1A, RAP1B
- RAPGEF2, RAPGEF6, RARG, RARRES1, RARRES2, RASD1, RASGRF1, RASGRP2, RASGRP3, RASIP1, RASL11A, RASL12, RAX, RB1CC1, RBAKDN, RBFOX1, RBFOX3, RBM20, RBM24, RBM3, RBM38, RBP1, RBP2, RBP4, RBP7, RBPJ, RBPJL, RBPMS, RBPMS2, RCAN1, RCN3, RCVRN, RD3, RD3L, RDH10, RDH12, REG1A, REG1B, REG3A, REG3G, REG4, REL, RELB, RELN, REM1, REN, REP15, RERE, RESP18, RET
- RETN, RETNLB, RETREG1, RFX2, RFX6, RGCC, RGMA, RGMB, RGS1, RGS10, RGS13, RGS16, RGS17, RGS18, RGS2, RGS3, RGS4, RGS5, RGS7BP, RHAG, RHBDD2, RHBG, RHCG, RHD, RHO, RHOB, RHOC, RHOH, RHPN1, RIC8B, RIIAD1, RIMBP2, RIMS1, RIMS3, RIN1, RIOK2, RIPK2, RIPK3, RIPK4, RIT2, RLBP1, RLN1, RLN2, RLN3, RNASE1, RNASE2, RNASE3, RNASE6, RND1, RND2
- RND3, RNF121, RNF128, RNF138, RNF151, RNF152, RNF180, RNF182, RNF186, RNF220, RNF39, RNPC3, RNU1-1, ROBO1, ROBO4, ROCK1, ROM1, ROPN1, ROPN1L, ROR1, RORA, RORB, RORC, RPL23A, RPP25L, RPRM, RPRML, RRAD, RSAD2, RSBN1L, RSPH1, RSPO1, RSPO3, RTKN2, RTL8B, RTN2, RTN4, RTP1, RTP2, RUFY2, RUNX1, RUNX2, RUNX3, RUVBL1, RXRB, RXRG, RYR1, RYR2, S100A10, S100A12
- S100A13, S100A14, S100A16, S100A4, S100A5, S100A6, S100A7, S100A8, S100A9, S100B, S100G, S100P, S1PR1, S1PR4, S1PR5, SAA2, SAA4, SACS, SAFB, SAFB2, SAG, SALL1, SALL3, SALL4, SAMD3, SAMD5, SAMSN1, SAT2, SATB1, SATB2, SBSN, SCAMP1, SCAPER, SCARA5, SCARB1, SCARF1, SCD, SCGB1A1, SCGB2A1, SCGB3A1, SCGB3A2, SCGN, SCIMP, SCIN, SCN10A, SCN1A, SCN2A, SCN2B, SCN3A, SCN4B
- SCN7A, SCN8A, SCN9A, SCNN1A, SCNN1B, SCNN1D, SCNN1G, SCP2D1, SCRG1, SCRIB, SCRT1, SCT, SCTR, SCX, SDC1, SDC2, SDC3, SDSL, SEBOX, SEC14L3, SEC14L5, SEC16B, SEC23B, SEC24D, SEC61A1, SELE, SELENBP1, SELL, SELP, SELPLG, SEMA3B, SEMA3C, SEMA3D, SEMA3E, SEMA3G, SEMA4A, SEMA4D, SEMA5B, SEMA6D, SEMA7A, SEPTIN1, SEPTIN4, SEPTIN6, SEPTIN9, SERINC2, SERPINA1, SERPINA3, SERPINA5, SERPINA6, SERPINB1
- SERPINB10, SERPINB3, SERPINB4, SERPINB5, SERPINB9, SERPINE1, SERPINE2, SERPINF1, SERPINF2, SERPING1, SERPINH1, SERPINI1, SERTM1, SEZ6L2, SFN, SFRP2, SFRP4, SFRP5, SFSWAP, SFTA2, SFTPA1, SFTPB, SFTPC, SFTPD, SFXN5, SGCE, SGIP1, SGK1, SGK2, SGK3, SGMS2, SGPL1, SGPP1, SH2D1A, SH2D2A, SH2D4A, SH3BGR, SH3BGRL, SH3BGRL2, SH3GL2, SH3GLB2, SH3RF2, SHANK2, SHBG, SHD, SHE, SHH, SHISA2, SHISA6, SHISA8
- SHISA9, SHOX, SHOX2, SI, SIAH2, SIGLEC1, SIGLEC10, SIGLEC6, SIGLEC7, SIGLEC8, SIK1, SIM1, SIRPA, SIRT1, SIRT3, SIRT7, SIT1, SIX1, SIX2, SIX3, SIX4, SIX6, SKAP1, SKI, SLA, SLAMF1, SLAMF6, SLAMF7, SLAMF8, SLAMF9, SLBP, SLC10A1, SLC10A2, SLC10A4, SLC11A1, SLC11A2, SLC12A1, SLC12A2, SLC12A3, SLC12A5, SLC12A6, SLC12A7, SLC13A1, SLC13A3, SLC13A4, SLC14A1, SLC14A2, SLC15A1, SLC15A3, SLC15A4
- SLC16A1, SLC16A11, SLC16A2, SLC16A3, SLC16A7, SLC16A9, SLC17A1, SLC17A3, SLC17A6, SLC17A7, SLC17A8, SLC17A9, SLC18A1, SLC18A2, SLC18A3, SLC19A1, SLC1A1, SLC1A2, SLC1A3, SLC1A5, SLC1A6, SLC22A1, SLC22A12, SLC22A13, SLC22A15, SLC22A3, SLC22A6, SLC22A7, SLC22A8, SLC23A1, SLC23A2, SLC23A3, SLC24A2, SLC24A3, SLC25A19, SLC25A28, SLC25A29, SLC25A31, SLC25A36, SLC25A37, SLC25A38, SLC25A39, SLC25A46, SLC25A47, SLC25A48, SLC26A11, SLC26A2, SLC26A3, SLC26A4, SLC26A7
- SLC26A8, SLC28A1, SLC28A2, SLC29A1, SLC29A4, SLC2A1, SLC2A12, SLC2A2, SLC2A3, SLC2A4, SLC2A5, SLC2A9, SLC30A10, SLC30A2, SLC30A8, SLC30A9, SLC31A1, SLC31A2, SLC32A1, SLC34A1, SLC34A2, SLC35D3, SLC35F1, SLC36A1, SLC36A2, SLC36A4, SLC37A2, SLC38A11, SLC38A3, SLC38A5, SLC39A11, SLC39A12, SLC39A14, SLC39A5, SLC3A1, SLC40A1, SLC43A2, SLC45A2, SLC45A3, SLC46A2, SLC47A1, SLC4A1, SLC4A10, SLC4A2, SLC4A4, SLC4A5, SLC4A8, SLC51A, SLC51B, SLC52A1
- SLC5A1, SLC5A12, SLC5A2, SLC5A7, SLC5A8, SLC6A1, SLC6A11, SLC6A13, SLC6A16, SLC6A17, SLC6A18, SLC6A19, SLC6A2, SLC6A3, SLC6A4, SLC6A5, SLC6A6, SLC6A9, SLC7A10, SLC7A13, SLC7A14, SLC7A5, SLC7A7, SLC7A9, SLC8A1, SLC9A4, SLC9A7, SLC9A8, SLC9B2, SLCO1C1, SLCO2B1, SLFNL1, SLIT1, SLITRK2, SLITRK5, SLITRK6, SLK, SLN, SLPI, SLURP1, SMAD1, SMAD2, SMAD3, SMAD4, SMAD5, SMAD6, SMAD9, SMAP2, SMARCA1, SMARCA5
- SMARCD3, SMC1B, SMCP, SMIM18, SMIM24, SMIM3, SMO, SMOC1, SMOC2, SMOX, SMPD1, SMPX, SMTN, SNAP25, SNAPIN, SNCA, SNCAIP, SNCG, SNED1, SNHG11, SNHG18, SNPH, SNX10, SNX16, SNX20, SNX21, SOAT1, SOCS1, SOCS2, SOCS3, SOD3, SOHLH1, SORBS2, SORD, SORL1, SOST, SOSTDC1, SOX1, SOX10, SOX11, SOX15, SOX18, SOX2, SOX3, SOX5, SOX6, SOX7, SOX8, SOX9, SP100
- SP140, SP7, SP8, SP9, SPA17, SPAG4, SPAG6, SPARC, SPARCL1, SPATA12, SPATA18, SPATA19, SPATA20, SPATA24, SPATA3, SPATA33, SPATA4, SPATA46, SPC25, SPCS3, SPDEF, SPEF2, SPEG, SPHK1, SPI1, SPIB, SPIC, SPINK1, SPINK2, SPINK4, SPINK8, SPN, SPNS2, SPOCK1, SPOCK3, SPON2, SPP1, SPRED1, SPRR1A, SPRR1B, SPRY1, SPSB1, SPTBN1, SPTSSB, SPTY2D1, SPZ1, SRD5A2, SRGAP1, SRGAP3, SRGN
- SRPX, SRR, SRRM3, SRSF4, SRXN1, SSPN, SSPOP, SSR4, SST, SSTR1, SSTR2, ST14, ST18, ST3GAL1, ST3GAL5, ST6GAL1, ST6GALNAC3, ST6GALNAC4, ST6GALNAC5, ST8SIA3, STAB1, STAB2, STAG3, STAP1, STAR, STARD13, STARD5, STAT1, STAT3, STAT6, STC1, STC2, STEAP4, STIM1, STIM2, STING1, STK32B, STK40, STMN1, STMN2, STOM, STOML1, STOML3, STRA8, STRIP2, STRN, STX11, STX1A, STX3, STXBP5
- STXBP6, STYK1, SUCNR1, SULF1, SULT1A1, SULT1C2, SULT1E1, SUMO2, SUPT3H, SURF1, SUSD3, SV2B, SWAP70, SYAP1, SYCN, SYCP1, SYCP2, SYCP3, SYK, SYN1, SYNE1, SYNM, SYNPO, SYNPR, SYP, SYT1, SYT13, SYT16, SYT2, SYT3, SYT5, SYT7, SYTL2, TAC1, TACC3, TACR1, TACSTD2, TAF7, TAF7L, TAF8, TAFA1, TAFA5, TAGAP, TAGLN, TAL1, TAMALIN, TAS1R1, TAS1R2, TAS1R3, TAS2R20
- TAS2R4, TAT, TBC1D10C, TBCK, TBR1, TBRG1, TBX1, TBX18, TBX20, TBX21, TBX3, TBX4, TBXAS1, TBXT, TCAP, TCEAL1, TCEAL3, TCEAL5, TCEAL6, TCF15, TCF21, TCF4, TCF7, TCF7L1, TCIRG1, TCL1A, TCP11, TDRD5, TEAD1, TEC, TEK, TEKT1, TEKT4, TENM1, TERF1, TERT, TESC, TESMIN, TET2, TEX101, TEX15, TEX19, TEX35, TF, TFAP2A, TFAP2C, TFCP2L1, TFE3, TFEB, TFF1
- TFF2, TFF3, TFR2, TFRC, TG, TGFA, TGFB1, TGFB2, TGFBI, TGFBR1, TGFBR2, TGFBR3, TGIF1, TGM1, TGM5, TH, THBD, THBS1, THBS2, THBS4, THEM4, THEM6, THRA, THRB, THRSP, THSD1, THSD4, THSD7A, THY1, TIAM2, TIE1, TIMD4, TIMELESS, TIMP1, TIMP3, TKFC, TLN2, TLR1, TLR2, TLR3, TLR4, TLR5, TLR6, TLR7, TLR9, TLX2, TM4SF1, TM4SF20, TM4SF4, TM4SF5
- TM6SF2, TM7SF2, TMC4, TMCC2, TMCO2, TMEM100, TMEM106A, TMEM107, TMEM117, TMEM119, TMEM125, TMEM130, TMEM132D, TMEM14A, TMEM156, TMEM163, TMEM170B, TMEM179, TMEM184A, TMEM184B, TMEM191C, TMEM207, TMEM212, TMEM213, TMEM229A, TMEM247, TMEM26, TMEM278, TMEM45B, TMEM50B, TMEM52B, TMEM53, TMEM59L, TMEM63A, TMEM86A, TMEM91, TMEM97, TMEM98, TMOD4, TMPRSS2, TMTC1, TMTC2, TMTC4, TNC, TNF, TNFAIP2, TNFAIP3, TNFAIP6, TNFAIP8L3, TNFRSF10A
- TNFRSF11A, TNFRSF11B, TNFRSF12A, TNFRSF13B, TNFRSF13C, TNFRSF14, TNFRSF17, TNFRSF18, TNFRSF19, TNFRSF1A, TNFRSF1B, TNFRSF21, TNFRSF4, TNFRSF8, TNFRSF9, TNFSF10, TNFSF11, TNFSF13B, TNFSF14, TNFSF4, TNFSF8, TNNC1, TNNC2, TNNI1, TNNI2, TNNI3, TNNT1, TNNT2, TNNT3, TNP1, TNP2, TNR, TNS1, TNS2, TNXB, TOB1, TOLLIP, TOP2A, TOX, TOX2, TOX3, TP53INP2, TP63, TP73, TPBG, TPH1, TPH2, TPM1, TPM2, TPM4
- TPO, TPPP2, TPSAB1, TPSB2, TPSG1, TRAC, TRADD, TRAF1, TRAF3IP1, TRAF4, TRAF6, TRANK1, TRBC2, TRDC, TRDD1, TRDJ1, TRDN, TRDV1, TRDV2, TRDV3, TREH, TREM1, TREM2, TREML1, TREML2, TREML4, TRGC1, TRGC2, TRGJ1, TRGV1, TRGV10, TRGV11, TRGV2, TRGV3, TRGV4, TRGV5, TRGV8, TRGV9, TRH, TRHDE, TRIB2, TRIL, TRIM25, TRIM28, TRIM29, TRIM32, TRIM44, TRIM47, TRIM6, TRIM63
- TRIM66, TRIM71, TRIM9, TRIO, TRIP10, TRIP11, TRIP4, TRNP1, TRO, TROAP, TRPA1, TRPC6, TRPM1, TRPM5, TRPM6, TRPM7, TRPM8, TRPV1, TRPV4, TRPV5, TSACC, TSC22D2, TSHB, TSHR, TSHZ1, TSKS, TSLP, TSPAN1, TSPAN15, TSPAN33, TSPAN8, TSPAN9, TSPO, TSPO2, TSSK2, TSSK3, TSSK6, TST, TSTD1, TTBK2, TTC21A, TTC21B, TTC36, TTC5, TTC7A, TTC9, TTF1, TTLL1, TTLL3, TTN
- TTPA, TTR, TUB, TUBA1B, TUBB, TUBB1, TUBB3, TUBB4B, TULP2, TULP3, TULP4, TWIST2, TWSG1, TXK, TXLNB, TXNDC11, TXNDC8, TXNIP, TYMP, TYMS, TYR, TYRO3, TYROBP, TYRP1, UBB, UBD, UBE2C, UBE2O, UCP1, UCP2, UCP3, UFL1, UGT1A1, UGT1A8, UGT2B17, UMOD, UMODL1, UNC13A, UNC13B, UNC5B, UNC93A, UPB1, UPK1A, UPK1B, UPK2, UPK3A, UPK3B, UROC1, UROD, USE1
- USHBP1, USP18, UTF1, UXT, VAMP1, VAMP2, VAMP5, VASN, VAV1, VCAM1, VCAN, VCL, VDR, VEGFA, VEGFC, VEZT, VGF, VGLL3, VIL1, VIM, VIP, VIT, VLDLR, VNN1, VPREB1, VPREB3, VSIG2, VSIG4, VSNL1, VSTM2B, VSTM2L, VSX2, VTCN1, VTN, VWA1, VWA5A, VWA5B2, VWF, WASHC1, WBP1L, WDFY1, WDR5, WDR54, WFDC1, WFDC2, WFIKKN2, WIF1, WIPF1, WNK1, WNK4
- WNT2, WNT2B, WNT3, WNT5A, WNT5B, WNT6, WNT7B, WNT9B, WRAP73, WRN, WSB2, WT1, WTAP, WWP2, XCL1, XCL2, XCR1, XDH, XYLB, YAP1, YDJC, YWHAZ, YY2, ZAR1, ZBED4, ZBP1, ZBTB16, ZBTB32, ZBTB44, ZBTB46, ZBTB7A, ZBTB8A, ZC3H7A, ZCCHC12, ZCCHC7, ZDBF2, ZDHHC13, ZDHHC17, ZDHHC2, ZDHHC22, ZDHHC9, ZEB2, ZFAT, ZFP36L2, ZFP42, ZFP91, ZFPM2, ZFX, ZG16, ZHX2
- ZIC1, ZIC2, ZIC3, ZIC4, ZIM3, ZMYND10, ZMYND11, ZMYND19, ZNF165, ZNF286A, ZNF296, ZNF423, ZNF503, ZNF521, ZNRF4, ZPBP2, ZRSR2P1, ZSCAN10